FLA 365
Rattus norvegicus, Comparative Toxicogenomics Database, MeSH C060909

Interactions in context:
- FLA 365 inhibits the reaction [2,2',3,5',6-pentachlorobiphenyl results in increased expression of WNT2 mRNA] (PMID 22534176)

Effects on cell and tissue processes:
- FLA 365 inhibits the reaction [2,2',4,4'-tetrabromodiphenyl ether results in increased negative regulation of axon extension], in Hippocampus, Neurons, Neuroglia, Cells, Cultured (PMID 28003438)
- FLA 365 inhibits the reaction [2,2',4,5'-tetrabromodiphenyl ether results in increased negative regulation of axon extension], in Hippocampus, Neurons, Neuroglia, Cells, Cultured (PMID 28003438)
- FLA 365 inhibits the reaction [2,3,6,2',3',6'-hexachlorobiphenyl analog results in increased regulation of dendrite development], in Hippocampus, Neurons, Cells, Cultured (PMID 24385416)
- FLA 365 inhibits the reaction [2,3,6,2',3',6'-hexachlorobiphenyl analog results in increased regulation of dendrite morphogenesis], in Hippocampus, Neurons, Cells, Cultured (PMID 24385416)
